aldo-keto reductase family 1 member C3
KEGG ortholog K04119
Symbol: AKR1C3
EC: 1.1.1.51, 1.1.1.188, 1.1.1.213, 1.1.1.357

Reactions catalysed:
Testosterone + NAD+ <=> Androstenedione + NADH + H+ (R01836)
Testosterone + NADP+ <=> Androstenedione + NADPH + H+ (R01838)
Estradiol-17beta + NAD+ <=> Estrone + NADH + H+ (R02352)
Estradiol-17beta + NADP+ <=> Estrone + NADPH + H+ (R02353)
11-epi-Prostaglandin F2alpha + NADP+ <=> Prostaglandin D2 + H+ + NADPH (R02799)
Androstenediol + NAD+ <=> Dehydroepiandrosterone + NADH + H+ (R03406)
Androstenediol + NADP+ <=> Dehydroepiandrosterone + NADPH + H+ (R03407)
5alpha-Dihydrodeoxycorticosterone + NADPH + H+ <=> Allotetrahydrodeoxycorticosterone + NADP+ (R08955)
5alpha-Pregnane-3,20-dione + NADPH + H+ <=> Allopregnanolone + NADP+ (R08957)
5alpha-Pregnan-20alpha-ol-3-one + NADPH + H+ <=> 5alpha-Pregnane-3alpha,20alpha-diol + NADP+ (R08960)
6-(1'-Hydroxy-2'-oxopropyl)-tetrahydropterin + NADP+ <=> 6-Pyruvoyltetrahydropterin + NADPH + H+ (R11763)
Androstan-3alpha,17beta-diol + NAD+ <=> Androsterone + NADH + H+ (R13039)
Androsterone + NADPH + H+ <=> Androstan-3alpha,17beta-diol + NADP+ (R13219)
5alpha-Androstane-3,17-dione + NADPH + H+ <=> Dihydrotestosterone + NADP+ (R13220)
5alpha-Androstane-3,17-dione + NADH + H+ <=> Dihydrotestosterone + NAD+ (R13221)

Pathways:
Steroid hormone biosynthesis (map00140)
Arachidonic acid metabolism (map00590)
Folate biosynthesis (map00790)
Metabolic pathways (map01100)
map04900 (map04900)
Ovarian steroidogenesis (map04913)
Chemical carcinogenesis - reactive oxygen species (map05208)

Modules:
C19-Steroid hormone biosynthesis, pregnenolone => testosterone => dihydrotestosterone (M00976)
C19-Steroid hormone biosynthesis (androgen backdoor pathway), pregnenolone => androsterone => dihydrotestosterone (M00977)

Functional classification:
Enzymes > 1. Oxidoreductases > 1.1  Acting on the CH-OH group of donors > 1.1.1  With NAD+ or NADP+ as acceptor > 1.1.1.51  3(or 17)beta-hydroxysteroid dehydrogenase
Enzymes > 1. Oxidoreductases > 1.1  Acting on the CH-OH group of donors > 1.1.1  With NAD+ or NADP+ as acceptor > 1.1.1.188  prostaglandin-F synthase
Enzymes > 1. Oxidoreductases > 1.1  Acting on the CH-OH group of donors > 1.1.1  With NAD+ or NADP+ as acceptor > 1.1.1.213  3alpha-hydroxysteroid 3-dehydrogenase (Re-specific)
Enzymes > 1. Oxidoreductases > 1.1  Acting on the CH-OH group of donors > 1.1.1  With NAD+ or NADP+ as acceptor > 1.1.1.357  3alpha-hydroxysteroid 3-dehydrogenase

Genes in model organisms:
Homo sapiens (human): AKR1C8, AKR1C3
Rattus norvegicus (rat): Akr1c8

Cross-references:
GO: 0030283 0047017 0047026

References:
Khanna M et al. Substrate specificity, gene structure, and tissue-specific distribution of multiple human 3 alpha-hydroxysteroid dehydrogenases. J Biol Chem 270:20162-8 (1995) PMID:7650035
Qiu W et al. Crystal structures of the multispecific 17beta-hydroxysteroid dehydrogenase type 5: critical androgen regulation in human peripheral tissues. Mol Endocrinol 18:1798-807 (2004) doi:10.1210/me.2004-0032
Komoto J et al. Crystal structure of human prostaglandin F synthase (AKR1C3). Biochemistry 43:2188-98 (2004) doi:10.1021/bi036046x
Penning TM et al. Structure-function aspects and inhibitor design of type 5 17beta-hydroxysteroid dehydrogenase (AKR1C3). Mol Cell Endocrinol 171:137-49 (2001) doi:10.1016/S0303-7207(00)00426-3
Penning TM. New frontiers in androgen biosynthesis and metabolism. Curr Opin Endocrinol Diabetes Obes 17:233-9 (2010) doi:10.1097/MED.0b013e3283381a31
Rizner TL and Penning TM. Role of aldo-keto reductase family 1 (AKR1) enzymes in human steroid metabolism. Steroids 79:49-63 (2014) doi:10.1016/j.steroids.2013.10.012
